Haiman2020 - Pyruvate Kinase Regulatory Model of Erythrocyte Glycolysis (BioModels MODEL2012150002): PYK rt transition
Organism: an unnamed organism
1 reaction.

reaction | equation | compartment | EC | gene rule | PMID
PYK_L: pyk_R0-pyk_T0 transition | PYK (pyk_R0_c) ⇌ PYK (pyk_T0_c) | cytosol | - | - | -